Biosynthesis of ambactin in Xenorhabdus miraniensis

Organism: Xenorhabdus miraniensis (NCBI taxon 351674)
Biosynthetic class: NRPS, Type I (release by macrolactamization)
Locus: NITZ01000005.1, positions 144017-173487. Evidence linking the locus to the compound: Heterologous expression
Annotation: completeness unknown, quality questionable.

Compounds
- ambactin: C38H54N8O8, 750.4065 Da; SMILES CC(C)C[C@@H]1NC(=O)[C@@H](CC2=CC=CC=C2)NC(=O)[C@H](CCC(N)=O)NC(=O)[C@@H](CO)NC(=O)[C@H](CCCCN)NC(=O)[C@@H](CC2=CC=CC=C2)NC1=O; bioactivity: antiprotozoal (weakly bioactive against Trypanosoma brucei rhodesiense); database ids npatlas:NPA01035

Genes, in cluster order
- Xmir_01402 (PHM49480.1; 489 aa, - strand): putative cadaverine/lysine antiporter. predicted role: biosynthetic, additional
- Xmir_01403 (PHM49481.1; 317 aa, - strand): hypothetical protein
- pntA (Xmir_01404, PHM49482.1; 512 aa, + strand): NAD transhydrogenase subunit alpha. EC 1.6.1.2
- Xmir_01405 (PHM49483.1; 467 aa, + strand): NAD transhydrogenase subunit beta
- Xmir_01406 (PHM49484.1; 409 aa, - strand): aminoglycosides/tetracycline-transport integral membrane protein. predicted role: transport
- Xmir_01407 (PHM49485.1; 6662 aa, + strand): Amino acid adenylation. predicted role: biosynthetic; domain order Condensation_LCL - AMP-binding - PCP - Condensation_Dual - AMP-binding - PCP - Condensation_LCL - AMP-binding - PCP - Condensation_Dual - AMP-binding - PCP - Condensation_LCL - AMP-binding - PCP - Condensation_Dual - AMP-binding - PCP - Thioesterase
- rdgB (Xmir_01408, PHM49486.1; 195 aa, + strand): dITP/XTP pyrophosphatase. EC 3.6.1.9
- Xmir_01409 (PHM49487.1; 165 aa, - strand): ATPase AAA

Assembly line
Module 1 on Xmir_01407 (NRPS type1): adenylation selecting serine [Structure-based inference; Feeding study; Sequence-based prediction] - epimerase
Module 2 on Xmir_01407 (NRPS type1): condensation (Dual) - adenylation selecting glutamine [Structure-based inference; Feeding study; Sequence-based prediction]
Module 3 on Xmir_01407 (NRPS type1): condensation (LCL) - adenylation selecting phenylalanine [Structure-based inference; Feeding study] - epimerase
Module 4 on Xmir_01407 (NRPS type1): condensation (Dual) - adenylation selecting leucine [Structure-based inference; Feeding study]
Module 5 on Xmir_01407 (NRPS type1): condensation (LCL) - adenylation selecting phenylalanine [Structure-based inference; Feeding study] - epimerase
Module 6 on Xmir_01407 (NRPS type1): condensation (Dual) - adenylation selecting lysine [Structure-based inference; Feeding study]

References: PMID 24816640